Terfenadine H1-Antihistamine Action
Source: PathBank, through Pathway Commons. Organism: Homo sapiens.
These relations were computed from reaction records, so a cited paper may support only one of the underlying steps.

Network:
- histamine affects HRH1 [PMID 2419744, 11238657, 12147327, 16354729, 18360087, 23333628].
- 1-phosphatidyl-1D-myo-inositol 4,5-bisphosphate is consumed under control of PLCB1 [PMID 11672421, 11752597, 15219998, 15343367, 17376402].
- 1-phosphatidyl-1D-myo-inositol 4,5-bisphosphate is used to produce 1D-myo-inositol 1,4,5-trisphosphate [PMID 7486687, 10579907, 11399424, 11672421, 11752597, 13678960 and 5 more]; 1,2-diacyl-sn-glycerol.
- PLCB1 controls production of 1D-myo-inositol 1,4,5-trisphosphate [PMID 1319997, 1328213, 1708307, 2558572, 3144974, 7683662 and 35 more]; 1,2-diacyl-sn-glycerol [PMID 1333955, 1374290, 1376928, 1599430, 1644792, 1705565 and 20 more].
- ITPR1 controls transport of the chemical calcium(2+) [PMID 1693919, 11413485, 12471263, 15545263, 16920709, 17429043 and 5 more].
- Found in complexes with one another: GNAQ, GNB1, GNG2, HRH1 [PMID 7972043, 9238069, 10518015, 15004227, 15782186, 16099817 and 3 more].
- GNAQ interacts with PLCB1 [PMID 11753430, 12193606, 16754659].
- NFKB1 interacts with PRKCB.

Genes (8): GNAQ, GNB1, GNG2, HRH1, ITPR1, NFKB1, PLCB1, PRKCB
Small molecules (5): 1,2-diacyl-sn-glycerol; 1-phosphatidyl-1D-myo-inositol 4,5-bisphosphate; 1D-myo-inositol 1,4,5-trisphosphate; calcium(2+); histamine